Regulon: sigV regulon
Organism: Bacillus subtilis subsp. subtilis str. 168
Source: Abasy Atlas
Regulator gene: BSU27120, RNA polymerase ECF(extracytoplasmic function)-type sigma factor (sigma(V))

Activated targets (21):
- rsiV (BSU27130), anti-sigma-V factor RsiV: weak evidence
- yrhL (BSU27140), peptidoglycan O-acetyltransferase: weak evidence
- yqjL (BSU23830), hypothetical protein: weak evidence
- ywzH (BSU38499), membrane protein: weak evidence
- spoIIB (BSU28060), stage II sporulation protein B: weak evidence
- ycgQ (BSU03240), hypothetical protein: weak evidence
- ycgR (BSU03250), hypothetical protein: weak evidence
- ddl (BSU04560), D-alanine--D-alanine ligase: weak evidence
- murF (BSU04570), UDP-N-acetylmuramoyl-tripeptide--D-alanyl-D- alanine ligase: weak evidence
- bcrC (BSU36530), undecaprenyl-diphosphatase BcrC: weak evidence
- abh (BSU14480), transition state regulator Abh: weak evidence
- pbpX (BSU16950), penicillin-binding protein PbpX: weak evidence
- yrhK (BSU27150), hypothetical protein: weak evidence
- sigV (BSU27120), RNA polymerase sigma factor SigV: weak evidence
- ywaC (BSU38480), GTP pyrophosphokinase YwaC: weak evidence
- dltA (BSU38500), D-alanine--poly(phosphoribitol) ligase subunit 1: weak evidence
- dltB (BSU38510), protein DltB: weak evidence
- dltC (BSU38520), D-alanine--poly(phosphoribitol) ligase subunit 2: weak evidence
- dltD (BSU38530), poly D-alanine transfer protein DltD: weak evidence
- dltE (BSU38540), oxidoreductase: weak evidence
- yebC (BSU06380), hypothetical protein: weak evidence
